PXP2 (SGD:S000003872)
GO-CAM causal activity model. Organism: Saccharomyces cerevisiae S288C.

Annotated activities:
- PXP2 has no recorded biological process [GO_REF:0000015]
- PXP2 has no recorded molecular function [GO_REF:0000015]
Other statements:
- PXP2 (located in mitochondrion) [PMID 14562095]
- PXP2 (located in peroxisome) [PMID 27392156]